An enzyme

[Reaction]
2 4-coumaroyl-CoA + spermidine = 2 CoA + N1,N8-bis(4-coumaroyl)-spermidine

[Reactions in KEGG]
2 p-Coumaroyl-CoA + Spermidine <=> 2 CoA + N1,N8-Bis(4-coumaroyl)spermidine (R11200)

[Substrates]
4-coumaroyl-CoA; spermidine

[Products]
CoA; N1,N8-bis(4-coumaroyl)-spermidine

Name of this enzyme: spermidine dicoumaroyl transferase
EC 2.3.1.249
Class: Transferases > Acyltransferases > Transferring groups other than aminoacyl groups
Systematic name: 4-coumaroyl-CoA:spermidine N-(hydroxycinnamoyl)transferase
Also called: SCT

[Comment]
The enzyme from the plant Arabidopsis thaliana has no activity with sinapoyl-CoA (cf. EC 2.3.1.248, spermidine disinapoyl transferase).

[Orthologs]
spermidine dicoumaroyl transferase (SCT, K20240): Arabidopsis AT2G25150, AT3G47170, AT5G07080

[History]
EC 2.3.1.249 created 2015

[References]
Luo J et al. A novel polyamine acyltransferase responsible for the accumulation of spermidine conjugates in Arabidopsis seed. Plant Cell 21:318-33 (2009) PMID:19168716
